Pathway figure: MicroRNAs modulated during supervised strength training (ST) and their action on related biochemical pathways favoring satellite cell differentiation
Paper: Strength training and sarcopenia—a mandatory link: focus on MicroRNAs. Erika Cione, et al. Front Aging. 2025;6(NA). PMC12343731, F2
Candidate Mus musculus genes, from OCR of the figure and alias matching: Mir206, Mir486, st, Igf1, Mtor

Caption: MicroRNAs modulated during supervised strength training (ST) and their action on related biochemical pathways favoring satellite cell differentiation. The miRNAs considered are all circulating, making them possible candidates as biomarkers. We have selected miRNAs in response to ST
